Regulated entity: MYOD1
Type: protein
Organism: Homo sapiens
Identifier: P15172
Protein name: Myoblast determination protein 1

Curated causal relations that act on it:
- Calcineurin (complex: PPP3R1, PPP3CA) up-regulates MYOD1 (indirect).
  Evidence (PMID 15829723; Homo sapiens, skeletal muscle): Calcineurin can activate the transcription factors myocyte enhancer factor-2 and MyoD, which leads to the subsequent induction of myogenin and muscle differentiation (22). In addition, inhibition of calcineurin prevents the initiation of early stages of muscle differentiation
- MAPK14 (Mitogen-activated protein kinase 14) up-regulates the activity of MYOD1 (indirect).
  Evidence (PMID 15466486; Homo sapiens, muscle, skeletal muscle): Here, we show that p38 activity facilitates myod and mef2 binding at a subset of late-activated promoters, and the binding of mef2d recruits pol ii.
- PTGS2 (Prostaglandin G/H synthase 2) up-regulates MYOD1.
  Evidence (PMID 20219869; Homo sapiens, skeletal muscle): Furthermore, COX-2 inhibition reduced MyoD expression in regenerating muscle, suggesting a role for COX-2 in modulating muscle differentiation, as well as growth
- SHH (Sonic hedgehog protein) up-regulates MYOD1 (indirect).
  Evidence (PMID 18662193; Homo sapiens, satellite cell): In addition, shh reactivation plays a regulatory role on myogenesis, as its inhibition impairs the activation of the myogenic regulatory factors myf-5 and myod, decreases the up-regulation of insulin-like growth factor (igf)-1 and reduces the number of myogenic satellite cells at injured site.
- WNT4 (Protein Wnt-4) up-regulates MYOD1 (indirect).
  Evidence (PMID 9753670; Homo sapiens, muscle, skeletal muscle): Wnt4, wnt5a and wnt6 exert an intermediate effect activating both myf5 and myod equivalently in paraxial mesoderm.
- WNT5A (Protein Wnt-5a) up-regulates the activity of MYOD1 (indirect).
  Evidence (PMID 9753670; Homo sapiens, muscle, skeletal muscle): Wnt4, wnt5a and wnt6 exert an intermediate effect activating both myf5 and myod equivalently in paraxial mesoderm.
- WNT6 (Protein Wnt-6) up-regulates MYOD1 (indirect).
  Evidence (PMID 22944199; Homo sapiens, muscle, skeletal muscle): In explant cultures of mouse paraxial mesoderm, wnt1 induced expression of the mrf myf5, whereas wnt7a or wnt6 preferentially activated the mrf myod. Wnt4, wnt5a and wnt6 exert an intermediate effect activating both myf5 and myod equivalently in paraxial mesoderm.
  Evidence (PMID 9753670; Homo sapiens, muscle, skeletal muscle): In explant cultures of mouse paraxial mesoderm, wnt1 induced expression of the mrf myf5, whereas wnt7a or wnt6 preferentially activated the mrf myod. Wnt4, wnt5a and wnt6 exert an intermediate effect activating both myf5 and myod equivalently in paraxial mesoderm.
- WNT7A (Protein Wnt-7a) up-regulates the activity of MYOD1 (indirect).
  Evidence (PMID 9753670; Mus musculus, muscle, skeletal muscle): Differential activation of Myf5 and MyoD by different Wnts in explants of mouse paraxial mesoderm and the later activation of myogenesis in the absence of Myf5
  Evidence (PMID 22944199; Mus musculus, muscle, skeletal muscle): In explant cultures of mouse paraxial mesoderm, wnt1 induced expression of the mrf myf5, whereas wnt7a or wnt6 preferentially activated the mrf myod. Here we report that cells expressing wnt1 will preferentially activate myf5 while cells expressing wnt7a will preferentially activate myod
- WNT7B (Protein Wnt-7b) up-regulates MYOD1 (indirect).
  Evidence (PMID 22944199; Homo sapiens, muscle, skeletal muscle): In explant cultures of mouse paraxial mesoderm, wnt1 induced expression of the mrf myf5, whereas wnt7a or wnt6 preferentially activated the mrf myod.
- CBP/p300 (complex: EP300, CREBBP) up-regulates MYOD1 by acetylation.
  Evidence (PMID 10944526; Homo sapiens, muscle): Our results provide direct evidence that myod acetylation functionally activates the protein and show that both pcaf and cbp/p300 are candidate enzymes for myod acetylation in vivo.
- CREBBP (Histone lysine acetyltransferase CREBBP) up-regulates MYOD1 by acetylation; acting in CBP/p300.
  Evidence (PMID 10944526; Homo sapiens, muscle): Our results provide direct evidence that myod acetylation functionally activates the protein and show that both pcaf and cbp/p300 are candidate enzymes for myod acetylation in vivo.
- EP300 (Histone acetyltransferase p300) up-regulates MYOD1 by acetylation; acting in CBP/p300.
  Evidence (PMID 10944526; Homo sapiens, muscle): Our results provide direct evidence that myod acetylation functionally activates the protein and show that both pcaf and cbp/p300 are candidate enzymes for myod acetylation in vivo.
- KAT2B (Histone acetyltransferase KAT2B) up-regulates MYOD1 by acetylation.
  Evidence (PMID 10944526; Homo sapiens, muscle): Our results provide direct evidence that myod acetylation functionally activates the protein and show that both pcaf and cbp/p300 are candidate enzymes for myod acetylation in vivo
- CBP/p300 (complex: EP300, CREBBP) up-regulates MYOD1 by binding.
  Evidence (PMID 10944526; Homo sapiens, muscle): Our results provide direct evidence that myod acetylation functionally activates the protein and show that both pcaf and cbp/p300 are candidate enzymes for myod acetylation in vivo.
- CHD2 (ATP-dependent chromatin remodeler CHD2) up-regulates the activity of MYOD1 by binding.
  Evidence (PMID 29962935): CHD2 also showed an interaction with MyoD, a master regulator of skeletal muscle differentiation, and together MyoD and CHD2 bind to myogenic gene promoters.
- CSRP3 (Cysteine and glycine-rich protein 3) up-regulates the activity of MYOD1 by binding.
  Evidence (PMID 9234731; Mus musculus, C3H10T1/2 cell; 2): we found that nuclear MLP functions through a physical interaction with the muscle basic helix-loop-helix (bHLH) transcription factors MyoD, MRF4, and myogenin. we propose that it serves as a cofactor for the myogenic bHLH proteins by increasing their interaction with specific DNA regulatory elements.
- CTNNB1 (Catenin beta-1) up-regulates the activity of MYOD1 by binding.
  Evidence (PMID 18316399; Homo sapiens, muscle): We showed that beta-catenin interacts directly with myod, a basic helix-loop-helix transcription factor essential for muscle differentiation and enhances its binding to e box elements and transcriptional activity.
  Evidence (PMID 18316399): Together, these results suggest that B-Cat increases MyoD binding to E box elements
- KAT2B (Histone acetyltransferase KAT2B) up-regulates MYOD1 by binding.
  Evidence (PMID 10944526; Homo sapiens, muscle): Our results provide direct evidence that myod acetylation functionally activates the protein and show that both pcaf and cbp/p300 are candidate enzymes for myod acetylation in vivo
- KAT5 (Histone acetyltransferase KAT5) up-regulates the activity of MYOD1 by binding.
  Evidence (PMID 21936881; Homo sapiens, HEK-293 cell): Tip60 regulates myoblast differentiation by enhancing the transcriptional activity of MyoD via their physical interactions.
- MEF2A (Myocyte-specific enhancer factor 2A) up-regulates the activity of MYOD1 by binding.
  Evidence (PMID 9418854; Homo sapiens, muscle, skeletal muscle): Myod-e protein heterodimers interact with mef2 proteins to synergistically activate myogenesis.
- MEF2C (Myocyte-specific enhancer factor 2C) up-regulates the activity of MYOD1 by binding.
  Evidence (PMID 9418854; Homo sapiens): Myod-e protein heterodimers interact with mef2 proteins to synergistically activate myogenesis.
- PBX1 (Pre-B-cell leukemia transcription factor 1) up-regulates the activity of MYOD1 by binding.
  Evidence (PMID 15149596; Homo sapiens, muscle, skeletal muscle; Pbx is constitutively bound close to the Myogenin promoter and can recruit MyoD): These domains are necessary for the stable binding of myod to the myogenin promoter through an interaction with an adjacent protein complex containing the homeodomain protein pbx, which appears to be constitutively bound at this site
- RB1 (Retinoblastoma-associated protein) up-regulates MYOD1 by binding.
  Evidence (PMID 21902831; Homo sapiens): Cycline/cdk2 blocks myod-induced gene expression through the phosphorylation of rb, preventing rb from binding and transactivating myod, and triggering s phase entry instead of differentiation.
- RNA helicases DDX5/DDX17 (complex: DDX5, DDX17) up-regulates MYOD1 by binding.
  Evidence (PMID 17011493; Homo sapiens, muscle, skeletal muscle): We have found that the rna helicases p68/p72 are myod-associated proteins and that the noncoding rna sra also immunoprecipitates with myod. In vitro and in vivo experiments indicated that both p68/p72 and sra are coactivators of myod.
- SMARCD3 (SWI/SNF-related matrix-associated actin-dependent regulator of chromatin subfamily D member 3) up-regulates the activity of MYOD1 by binding.
  Evidence (PMID 22068056; in vitro): We show that the muscle determination factor MyoD and the SWI/SNF subunit BAF60c interact on the regulatory elements of MyoD-target genes in myoblasts, prior to activation of transcription. BAF60c facilitates MyoD binding to target genes and marks the chromatin for signal-dependent recruitment of the SWI/SNF core to muscle genes.
- TCF3 (Transcription factor E2-alpha) up-regulates the activity of MYOD1 by binding.
  Evidence (PMID 1649701; Homo sapiens, muscle; E12/E47-like proteins interact in vivo with the myogenic HLH proteins MyoD and myogenin): In addition we demonstrate that myod, in conjunction with e12/e47-like proteins, is functioning as a regulatory nodal point for activation of several other downstream muscle regulators.
- WWTR1 (WW domain-containing transcription regulator protein 1) up-regulates MYOD1 by binding.
  Evidence (PMID 20466877; Homo sapiens): Taz physically interacts with myod through the ww domain and activates myod-dependent gene transcription.
- MAPK12 (Mitogen-activated protein kinase 12) up-regulates the activity of MYOD1 by phosphorylation at Ser201 (SGDSDASsPRSNCSD), Ser200 (YSGDSDAsSPRSNCS).
  Evidence (PMID 20026657; Mus musculus, C3H10T1/2 clone 8 cell): We determined that p38-gamma directly phosphorylated MyoD on Ser199 and Ser200, which results in enhanced occupancy of MyoD on the promoter of myogenin together with markedly decreased transcriptional activity. Phosphorylation of MyoD by p38-γ directs the assembly of a repressive transcriptional complex at the Myogenin promoter.
  Evidence (PMID 20026657; Mus musculus, C3H10T1/2 clone 8 cell): We determined that p38-gamma directly phosphorylated MyoD on Ser199 and Ser200, which results in enhanced occupancy of MyoD on the promoter of myogenin together with markedly decreased transcriptional activity.
- ANGPT1 (Angiopoietin-1) increases the expression of MYOD1 by transcriptional regulation (indirect).
  Evidence (PMID 26042050; Mus musculus, myoblast): Exogenous Ang-1 enhanced myogenic (MyoD and Myogenin) mRNA in differentiating myoblasts and increased myosin heavy chain protein.
- CREB1 (Cyclic AMP-responsive element-binding protein 1) increases the expression of MYOD1 by transcriptional regulation (indirect).
  Evidence (PMID 21902831; Homo sapiens, skeletal muscle): Chen et al. showed that phosphorylated creb is present at high levels in cells of the dermomyotome that express pax3, myod and myf5 and that this phosphorylation is critical for the induction of these genes.
- DIO (protein family: DIO1, DIO3, DIO2) increases the expression of MYOD1 by transcriptional regulation (indirect).
  Evidence (PMID 20978344; Homo sapiens; inferred from family member): The active thyroid hormone 3,5,3' triiodothyronine (T3) is a major regulator of skeletal muscle function. The deiodinase family of enzymes controls the tissue-specific activation and inactivation of the prohormone thyroxine (T4). Here we show that type 2 deiodinase (D2) is essential for normal mouse myogenesis and muscle regeneration. Indeed, D2-mediated increases in T3 were essential for the enhanced transcription of myogenic differentiation 1 (MyoD) and for execution of the myogenic program.
- DIO2 (Type II iodothyronine deiodinase) increases the expression of MYOD1 by transcriptional regulation (indirect).
  Evidence (PMID 20978344; Homo sapiens): The active thyroid hormone 3,5,3' triiodothyronine (T3) is a major regulator of skeletal muscle function. The deiodinase family of enzymes controls the tissue-specific activation and inactivation of the prohormone thyroxine (T4). Here we show that type 2 deiodinase (D2) is essential for normal mouse myogenesis and muscle regeneration. Indeed, D2-mediated increases in T3 were essential for the enhanced transcription of myogenic differentiation 1 (MyoD) and for execution of the myogenic program.
- FGF8 (Fibroblast growth factor 8) increases the expression of MYOD1 by transcriptional regulation (indirect).
  Evidence (PMID 24209627; Homo sapiens, satellite cell, muscle, skeletal muscle): Loss of fgf signaling in fgf24 and fgf8 double-deficient zebrafish
- FOXO (protein family: FOXO6, FOXO3, FOXO4, FOXO1) increases the expression of MYOD1 by transcriptional regulation (indirect).
  Evidence (PMID 18854138; Homo sapiens, myoblast): Our cell-based assays and in vitro studies reveal a tight codependent partnership between foxo3 and pax3/7 to coordinately recruit rna polymerase ii and form a preinitiation complex (pic) to activate myod transcription in myoblasts.
- FOXO3 (Forkhead box protein O3) increases the expression of MYOD1 by transcriptional regulation (indirect).
  Evidence (PMID 18854138; Homo sapiens, myoblast): Our cell-based assays and in vitro studies reveal a tight codependent partnership between foxo3 and pax3/7 to coordinately recruit rna polymerase ii and form a preinitiation complex (pic) to activate myod transcription in myoblasts.
- NFIA (Nuclear factor 1 A-type) increases the expression of MYOD1 by transcriptional regulation.
  Evidence (PMID 32991581; Mus musculus; brain): NFIA binds to and activates the brown-fat-specific enhancers even before differentiation and later facilitates the binding of PPARgamma NFIA has at least three functions on the transcriptional regulation of brown fat [2]. First, NFIA activates adipogenesis per se, through activating the transcription of Pparg, which encodes PPARgamma. Second, NFIA also activates the brown-fat-specific gene expression (such as Ucp1 and Ppargc1a) independent of the degree of adipocyte differentiation, through facilitating the binding of PPARgamma to the brown-fat-specific enhancers. Third, NFIA represses myogenesis through suppression of myogenic transcription factors such as Myod1 as well as Myog,
- PAX3 (Paired box protein Pax-3) increases the expression of MYOD1 by transcriptional regulation (indirect).
  Evidence (PMID 18854138; Homo sapiens, myoblast): Our cell-based assays and in vitro studies reveal a tight codependent partnership between foxo3 and pax3/7 to coordinately recruit rna polymerase ii and form a preinitiation complex (pic) to activate myod transcription in myoblasts.
- PAX7 (Paired box protein Pax-7) increases the expression of MYOD1 by transcriptional regulation (indirect).
  Evidence (PMID 18854138; Homo sapiens): Our cell-based assays and in vitro studies reveal a tight codependent partnership between foxo3 and pax3/7 to coordinately recruit rna polymerase ii and form a preinitiation complex (pic) to activate myod transcription in myoblasts.
- PITX2 (Pituitary homeobox 2) increases the expression of MYOD1 by transcriptional regulation (indirect).
  Evidence (PMID 20978076; Homo sapiens, muscle): We show that pitx2 is crucial for the onset of myod gene expression in limb muscle progenitors and that it acts on the myod core enhancer.
- STAT3 (Signal transducer and activator of transcription 3) increases the expression of MYOD1 by transcriptional regulation (indirect).
  Evidence (PMID 25194572; Mus musculus): Here we show that IL-6-activated Stat3 signaling regulates satellite cell behavior, promoting myogenic lineage progression through myogenic differentiation 1 (Myod1) regulation. IL-6 stimulation promoted an increase in the mRNA levels of both Stat3 and Myod1. Stat3 mediated this effect, as IL-6–dependent Myod1 upregulation was impaired after infection with the shStat3 lentivirus.
- TEK (Angiopoietin-1 receptor) increases the expression of MYOD1 by transcriptional regulation (indirect).
  Evidence (PMID 26042050; Mus musculus, myoblast): the effects of the angiopoietins are not specific for vascular endothelial cells, as their receptors (Tie1, Tie2) are known to be expressed in hematopoietic cells and they have also recently been shown to be expressed in skeletal muscle cellsExogenous Ang-1 enhanced myogenic (MyoD and Myogenin) mRNA in differentiating myoblasts and increased myosin heavy chain protein.
- EID1 (EP300-interacting inhibitor of differentiation 1) down-regulates MYOD1 (indirect).
  Evidence (PMID 11073990): Thus, EID-1 binds both Rb and p300 and is a novel repressor of MyoD function.
- IFNG (Interferon gamma) down-regulates MYOD1 (indirect).
  Evidence (PMID 11009425; Homo sapiens, myotube): In contrast, in differentiated myotubes, tnf plus interferon-gamma (ifn-gamma) signaling was required for nf-kappab-dependent down-regulation of myod and dysfunction of skeletal myofibers.
- NfKb-p65/p50 (complex: NFKB1, RELA) down-regulates MYOD1.
  Evidence (PMID 20219869; Homo sapiens, skeletal muscle): Furthermore, NF-kB activation can cause destabilization of MyoD mRNA and degradation of MyoD protein (35, 49), which would further impede muscle differentiation
- PAX7 (Paired box protein Pax-7) destabilizes MYOD1 (indirect).
  Evidence (PMID 17548510; Mus musculus): Previously, we showed that Pax7 overexpression in adult primary myoblasts down-regulates MyoD and prevents myogenin induction, inhibiting myogenesis. We show that Pax7 prevents muscle differentiation independently of its transcriptional activity, affecting MyoD function. [...] Pax7 expression affects MyoD protein stability
- SIRT1 (NAD-dependent protein deacetylase sirtuin-1) down-regulates the activity of MYOD1.
  Evidence (PMID 12887892; Mus musculus, C2C12 cell): Sir2 forms a complex with the acetyltransferase PCAF and MyoD and, when overexpressed, retards muscle differentiation
- CDK4 (Cyclin-dependent kinase 4) down-regulates MYOD1 by binding; acting in CyclinD/CDK4.
  Evidence (PMID 21902831; Homo sapiens): In contrast to cdk2, cyclin d/cdk4 blocks myod activity through an as yet unclear mechanism that may involve direct binding. Cyclin d/cdk4 can also block the activity of myogenin and all mef2 isoforms.
- CyclinD/CDK4 (complex: CDK4, CCND1) down-regulates MYOD1 by binding.
  Evidence (PMID 21902831; Homo sapiens): In contrast to cdk2, cyclin d/cdk4 blocks myod activity through an as yet unclear mechanism that may involve direct binding. Cyclin d/cdk4 can also block the activity of myogenin and all mef2 isoforms.
- FBXO32 (F-box only protein 32) destabilizes MYOD1 by binding.
  Evidence (PMID 19319192; Mus musculus, C2C12 cell): We previously showed that the level of MAFbx protein increased in skeletal muscle during aging and/or food deprivation. Immunoprecipitation of the SCFMAFbx complexes from mouse atrophic muscles exhibited ubiquitination activity by using MyoD as substrate. Food deprivation and oxidative stress–induced atrophy increase polyubiquitination by the SCFMAFbx pathway and degradation of MyoD by the proteasome
- HDAC1 (Histone deacetylase 1) down-regulates MYOD1 by binding.
  Evidence (PMID 11684023; Homo sapiens, muscle): Interaction of myod with hdac1 in undifferentiated myoblasts mediates repression of muscle-specific gene expression.
- ID1 (DNA-binding protein inhibitor ID-1) down-regulates the activity of MYOD1 by binding.
  Evidence (PMID 8380166; Mus musculus, myoblast; 2): Id1 and Id2 interacted strongly with MyoD and Myf-5.Each Id was able to disrupt the ability of E protein-MyoD complexes to transactivate from a muscle creatine kinase reporter construct in vivo.
- ID2 (DNA-binding protein inhibitor ID-2) down-regulates the activity of MYOD1 by binding.
  Evidence (PMID 8380166; Mus musculus, myoblast; 2): Id1 and Id2 interacted strongly with MyoD and Myf-5.Each Id was able to disrupt the ability of E protein-MyoD complexes to transactivate from a muscle creatine kinase reporter construct in vivo.
- MDFI (MyoD family inhibitor) down-regulates the activity of MYOD1 by binding.
  Evidence (PMID 8797820; Mus musculus, NIH-3T3 cell; 2): We demonstrate that I-mf inhibits the transactivation activity of the MyoD family and represses myogenesis. I-mf associates with MyoD family members and retains them in the cytoplasm by masking their nuclear localization signals.
- NR2F2 (COUP transcription factor 2) down-regulates MYOD1 by binding.
  Evidence (PMID 9826778; Homo sapiens): The orphan nuclear receptor, coup-tf ii, inactivates myogenesis by post-transcriptional regulation of myod function: coup-tf ii directly interacts with p300 and myod.
- PHB2 (Prohibitin-2) down-regulates MYOD1 by binding.
  Evidence (PMID 15173318; Mus musculus, C2C12 cell, muscle): Phb2 interacts with both myod and mef2, and represses both myod- and mef2-dependent gene transcription. Furthermore, binding of phb2 to both myod and mef2 significantly decreases upon myogenic differentiation.
- SMAD3 (SMAD family member 3) down-regulates the activity of MYOD1 by binding.
  Evidence (PMID 11711431; Mus musculus, C2C12 cell): We show that the TGF-beta intracellular effector Smad3, but not Smad2, mediates the inhibition of myogenic differentiation in MyoD-expressing C3H10T1/2 cells and C2C12 myoblasts by repressing the activity of the MyoD family of transcriptional factors.
- SMAD3/SMAD4 (complex: SMAD3, SMAD4) down-regulates the activity of MYOD1 by binding.
  Evidence (PMID 12244043; Homo sapiens): Taken together, these results suggest that myostatin inhibits MyoD activity and expression via Smad 3 resulting in the failure of the myoblasts to differentiate into myotubes
- TBX2 (T-box transcription factor TBX2) down-regulates the activity of MYOD1 by binding.
  Evidence (PMID 24470334; Homo sapiens): We have found that TBX2 is highly up regulated in both ERMS and ARMS subtypes of RMS and demonstrate that TBX2 is a repressor of myogenesis by binding to MyoD and myogenin and inhibiting their activity.
- SIRT2 (NAD-dependent protein deacetylase sirtuin-2) down-regulates MYOD1 by deacetylation.
  Evidence (PMID 12887892; Homo sapiens, muscle, skeletal muscle): Sir2-mediated deacetylation of myod can be expected to inhibit its transcriptional capabilities.
- ABL1 (Tyrosine-protein kinase ABL1) down-regulates the activity of MYOD1 by phosphorylation at Tyr30 (FATTDDFyDDPCFDSP).
  Evidence (PMID 12415271; Homo sapiens, HEK-293 cell): We have found that c-Abl can phosphorylate MyoD at a conserved N-terminal tyrosine (Tyr30) that is located within the transactivation domain. Mutation of Tyr30 to Phe does not interfere with the function of MyoD, but theTyr30Phe mutant becomes resistant to the inhibitory effect of DNA damage.
- CDK1 (Cyclin-dependent kinase 1) down-regulates MYOD1 by phosphorylation at Ser200 (YSGDSDAsSPRSNCS), Ser5 (sPPLRDVD); acting in CyclinB/CDK1.
  Evidence (PMID 14749395; Homo sapiens): Myod is phosphorylated on ser5 and ser200 by cyclin b-cdc2, resulting in a decrease of its stability and down-regulation of both myod and p21.
  Evidence (PMID 21902831; Homo sapiens): Phosphorylation of myod at s200 is common to other cdks, such as the mitotic cyclin b/cdk1, which may prevent inappropriate myod accumulation during mitosis.
- CDK2 (Cyclin-dependent kinase 2) down-regulates MYOD1 by phosphorylation at Ser200 (YSGDSDAsSPRSNCS); acting in CyclinE/CDK2.
  Evidence (PMID 21902831; Homo sapiens): Cyclin e/cdk2 can phosphorylate myod at serine 200, which causes ubiquitination and degradation of this transcription factor during g1, preventing its accumulation and a commitment to differentiation.
- CyclinB/CDK1 (complex: CDK1, CCNB1) down-regulates MYOD1 by phosphorylation at Ser200 (YSGDSDAsSPRSNCS), Ser5 (sPPLRDVD).
  Evidence (PMID 14749395; Homo sapiens, myoblast): Myod is phosphorylated on ser5 and ser200 by cyclin b-cdc2, resulting in a decrease of its stability and down-regulation of both myod and p21.
  Evidence (PMID 21902831; Homo sapiens): Phosphorylation of myod at s200 is common to other cdks, such as the mitotic cyclin b/cdk1, which may prevent inappropriate myod accumulation during mitosis.
- CyclinE/CDK2 (complex: CCNE2, CDK2) down-regulates MYOD1 by phosphorylation at Ser200 (YSGDSDAsSPRSNCS).
  Evidence (PMID 21902831; Homo sapiens): Cyclin e/cdk2 can phosphorylate myod at serine 200, which causes ubiquitination and degradation of this transcription factor during g1, preventing its accumulation and a commitment to differentiation.
- PRKCA (Protein kinase C alpha type) down-regulates the activity of MYOD1 by phosphorylation at Thr115 (ADRRKAAtMRERRRL).
  Evidence (PMID 1335366; Chlorocebus aethiops): FGF inactivates myogenic helix-loop-helix proteins through phosphorylation of a conserved protein kinase C site in their DNA-binding domains.
- Cullin 1-RBX1-Skp1 (complex: RBX1, SKP1, CUL1) destabilizes MYOD1 by polyubiquitination.
  Evidence (PMID 19319192; Mus musculus, C2C12 cell): We previously showed that the level of MAFbx protein increased in skeletal muscle during aging and/or food deprivation. Immunoprecipitation of the SCFMAFbx complexes from mouse atrophic muscles exhibited ubiquitination activity by using MyoD as substrate. Food deprivation and oxidative stress–induced atrophy increase polyubiquitination by the SCFMAFbx pathway and degradation of MyoD by the proteasome
- ZFP36 (mRNA decay activator protein ZFP36) destabilizes MYOD1 by post transcriptional regulation.
  Evidence (PMID 25815583): The TTP binding site in the 3′ UTR of MyoD would permit TTP-mediated mRNA decay
- HES1 (Transcription factor HES-1) represses the expression of MYOD1 by transcriptional regulation (indirect).
  Evidence (PMID 10066785; Mus musculus, C2C12 cell, muscle): Notch signaling up-regulated hes1 mrna expression within 1 h and subsequently reduced expression of myod mrna.
- HES1 (Transcription factor HES-1) down-regulates the activity of MYOD1 by transcriptional regulation.
  Evidence (PMID 10066785; Mus musculus, C2C12 cell): Notch signaling up-regulated HES1 mRNA expression within 1 h and subsequently reduced expression of MyoD mRNA
- MSX1 (Homeobox protein MSX-1) represses the expression of MYOD1 by transcriptional regulation (indirect).
  Evidence (PMID 15192231; Homo sapiens, skeletal muscle): We found that msx1 and h1b bind to a key regulatory element of myod, a central regulator of skeletal muscle differentiation, where they induce repressed chromatin.
- RBL2 (Retinoblastoma-like protein 2) down-regulates the quantity of MYOD1 by transcriptional regulation (indirect).
  Evidence (PMID 10801445; Mus musculus): Furthermore, muscle cells overexpressing p130 had reduced levels of the muscle-promoting factor MyoD. In addition, p130 repressed the transactivation capacity of MyoD, an effect abolished by co-transfection of pRb
- RBPJ/NOTCH (complex: NOTCH1, RBPJ, NOTCH) represses the expression of MYOD1 by transcriptional regulation.
  Evidence (PMID 10066785; Homo sapiens, C2C12 cell): Delta-induced Notch signaling mediated by RBP-J inhibits MyoD expression and myogenesis
- SMAD3/SMAD4 (complex: SMAD3, SMAD4) down-regulates the activity of MYOD1 by transcriptional regulation (indirect).
  Evidence (PMID 12244043; Homo sapiens): Taken together, these results suggest that myostatin inhibits MyoD activity and expression via Smad 3 resulting in the failure of the myoblasts to differentiate into myotubes
- SUV39H1 (Histone-lysine N-methyltransferase SUV39H1) represses the expression of MYOD1 by transcriptional regulation (indirect).
  Evidence (PMID 23435416; Homo sapiens, rhabdomyosarcoma cell line): The methyl marks H3K9me3 on the myoD promoter and H3K27me3 on the myogenin promoter have been shown to be under the control of the histone methyl transferase KMT1A and the HDM KDM4A, respectively, during normal myogenesis. In addition, KMT1A has recently been shown to play a role in ARMS by inhibiting myogenic differentiation
- FBXO32 (F-box only protein 32) destabilizes MYOD1 by ubiquitination.
  Evidence (PMID 19319192; Homo sapiens, skeletal muscle): Here we present evidence that mafbx targets myod for degradation in several models of skeletal muscle atrophy.
- HUWE1 (E3 ubiquitin-protein ligase HUWE1) down-regulates the quantity of MYOD1 by ubiquitination.
  Evidence (PMID 22277673; Homo sapiens): Importantly, addition of WT HUWE1 to a proteolytic reaction mixture enhanced the degradation of MyoD. Mass-spectrometry analyses show that HUWE1 can ubiquitinate MyoD at its N-terminal residue, though the preferred sites are - at least in a cell free system - the internal lysines of the protein.